Reaction: beta-D-Glucose 1-phosphate + L-Rhamnose <-> Phosphate + 3-O-alpha-D-Glucopyranosyl-L-rhamnose (SABIO-RK)
MetaNetX Reaction: MNXR172244

Lachnoclostridium phytofermentans: 3-O-alpha-D-glucosyl-L-rhamnose phosphorylase (EC 2.4.1.282).
  L-Rhamnose + beta-D-Glucose 1-phosphate => Phosphate + 3-O-alpha-D-Glucopyranosyl-L-rhamnose; rate law Michaelis-Menten; recombinant; pH 6.5, 30 °C; concentration(L-Rhamnose) 0.01 M, kcat 2.5 ± 0.3 s^-1, concentration(unknown compound) 5.48e-07 M, concentration(beta-D-Glucose 1-phosphate) 0.0005 to 0.01 M, Km(beta-D-Glucose 1-phosphate) 0.0096 ± 0.0019 M
Lachnoclostridium phytofermentans: 3-O-alpha-D-glucosyl-L-rhamnose phosphorylase (EC 2.4.1.282), Cphy_1019 (A9KM56). Source: 3-O-alpha-D-glucopyranosyl-L-rhamnose phosphorylase from Clostridium phytofermentans (PMID 22277537).
  L-Rhamnose + beta-D-Glucose 1-phosphate => Phosphate + 3-O-alpha-D-Glucopyranosyl-L-rhamnose; rate law Michaelis-Menten; recombinant; pH 6.5, 30 °C; kcat 1.6 ± 0.1 s^-1, Km(L-Rhamnose) 0.0027 ± 0.0002 M, concentration(beta-D-Glucose 1-phosphate) 0.01 M, concentration(unknown compound) 5.48e-07 M, concentration(L-Rhamnose) 0.001 to 0.04 M